Organism: Mus musculus
Source: TRRUST v2
Content: regulatory links found by sentence-based text mining and checked by hand

Activated targets (2):
- Nfatc1 (nuclear factor of activated T cells, cytoplasmic, calcineurin dependent 1): PMID 20466061
- Oscar (osteoclast associated receptor): PMID 20466061

Targets, direction not stated (1):
- Col1a2 (collagen, type I, alpha 2): PMID 15247294

Transcription factor: Ciita (class II transactivator)
